Pathway: AMP biosynthesis via salvage pathway
Organism: Ruegeria sp. (strain TM1040) (Silicibacter sp.)

Class: Purine metabolism

Sub-pathway: AMP from adenine
Step 1 of 1: Adenine phosphoribosyltransferase, gene apt (TM1040_2325), UniProt Q1GE59, EC 2.4.2.7
  AMP + diphosphate = 5-phospho-alpha-D-ribose 1-diphosphate + adenine [RHEA:16609]
  Location: Cytoplasm
  Function: Catalyzes a salvage reaction resulting in the formation of AMP, that is energically less costly than de novo synthesis.
  Evidence for the pathway: by sequence model
